Caption: Model for Map4k4-mediated PPARγ protein regulation. Our data support the following hypothesis. Silencing Map4k4 in 3T3-L1 adipocytes using siRNA enhances mTOR activity, as indicated by an increase in phosphorylation at Ser-2448. This in turn inhibits 4E-BP1 activity by enhancing phosphorylation at Thr-36, Thr-45, Ser-64, and Thr-69. Phosphorylation of 4E-BP1 renders it inactive leading to its dissociation from the translational initiation factor eIF4E. Thus eIF4E is activated, and cap-dependent translational initiation, responsible for the increase in PPARγ protein levels, is enhanced. However, 4E-BP1 silencing alone does not mimic Map4k4 depletion but blocks the Map4k4 effect, indicating it plays an additional role in regulation of PPARγ protein expression.
Paper: Map4k4 Negatively Regulates Peroxisome Proliferator-activated Receptor (PPAR) γ Protein Translation by Suppressing the Mammalian Target of Rapamycin (mTOR) Signaling Pathway in Cultured Adipocytes. Kalyani V. P. Guntur, et al. J Biol Chem. 2010 Feb 26;285(9):6595-6603. PMC2825455, F9
Pathway figure: Model for Map4k4-mediated PPARG protein regulation
